Phospholipid metabolism in Neisseria meningitidis serogroup C (strain 053442)

Class: Lipid metabolism

Member: Glycerol-3-phosphate acyltransferase, gene plsY (NMCC_0978), UniProt A9LYY1, EC 2.3.1.275
  an acyl phosphate + sn-glycerol 3-phosphate = a 1-acyl-sn-glycero-3-phosphate + phosphate [RHEA:34075]
  Location: Cell inner membrane; Multi-pass membrane protein
  Function: Catalyzes the transfer of an acyl group from acyl-phosphate (acyl-PO(4)) to glycerol-3-phosphate (G3P) to form lysophosphatidic acid (LPA). This enzyme utilizes acyl-phosphate as fatty acyl donor, but not acyl-CoA or acyl-ACP.
  Evidence for the pathway: by sequence model
